Pathway figure: Resveratrol production from several types of saccharide sources by a recombinant Scheffersomyces stipitis strain
Paper: Resveratrol production from several types of saccharide sources by a recombinant Scheffersomyces stipitis strain. Yuma Kobayashi, et al. Metab Eng Commun. 2021 Dec;13:e00188. PMC8637140, F1

Caption: Construction of resveratrol-producing yeast strain using S. stipitis. Biosynthetic pathway towards resveratrol in the engineered S. stipitis. Native reactions and metabolites are shown in back, the heterologous ones in red, and those that were not used in this study in blue. The mutants of endogenous enzymes overexpressed in the engineered strains are shown in green. E4P: erythrose-4-phosphate; PEP: phosphoenolpyruvate; DHAP: 3-deoxy-D-arabino heptulosonate-7-phosphate; CA: chorismic acid; PP: prephenate. Abbreviation of enzymes, TAL1: tyrosine ammonia-lyase; 4CL2: 4-coumarate: CoA ligase; VST1: resveratrol synthase; SsAro4p: DAHP synthase from S. stipitis; SsAro7p: chorismate mutase from S. stipitis. (For interpretation of the references to color in this figure legend, the reader is referred to the Web version of this article.)
